# Dihydrogriesenin
KEGG compound C09396

[Properties]
Formula: C15H18O4
Exact mass: 262.1205
Mol weight: 262.30

[Classification]
Phytochemical compounds > Terpenoids > Sesquiterpenoids (C15) > Guaianolide

[Cross-references]
CAS: 20087-05-2
PubChem: 11587
ChEBI: 4566
KNApSAcK: C00003250
NIKKAJI: J2.769.793C
